superpathway of L-tyrosine biosynthesis

Organisms with evidence: Escherichia coli str. K-12 substr. MG1655, Bacillus subtilis, Saccharomyces cerevisiae, Gluconobacter oxydans, Methanococcus maripaludis, Acinetobacter baylyi ADP1, Arabidopsis thaliana, Amycolatopsis methanolica, Corynebacterium glutamicum R, Methanocaldococcus jannaschii, Salinispora tropica, Actinoalloteichus caeruleus, Prunella vulgaris, Tapinella panuoides, Pseudomonas aeruginosa, Homo sapiens, Rattus norvegicus
Source: MetaCyc
The source copy stores no step order; order and directions below are inferred from shared metabolites.

Identifier: PWY-6630
Pathway class: L-tyrosine Biosynthesis
Sub-pathways: L-tyrosine biosynthesis I; chorismate biosynthesis I
Linked pathways: D-erythrose 4-phosphate -> pentose phosphate pathway (non-oxidative branch) I; phosphoenolpyruvate -> glycolysis I (from glucose 6-phosphate)
Expected taxonomic range: Bacteria
Key reactions: prephenate dehydrogenase

Reactions in order:
1. phosphoenolpyruvate + D-erythrose 4-phosphate + H2O <=> 3-deoxy-D-arabino-heptulosonate 7-phosphate + phosphate (EC 2.5.1.54; DAHPSYN-RXN)
   enzyme: 3-deoxy-7-phosphoheptulonate synthase [Escherichia coli], encoded by aroG (b0754); cofactors: Fe2+; inhibited by 2-phospho-D-glycerate (competitive), L-alanine, 3-methylphosphoenolpyruvate (competitive), L-dihydrophenylalanine, L-phenylalanine (allosteric), 2,3-diphospho-D-glycerate (competitive), β-2-thienyl-D,L-Alanine, 3-propylphosphoenolpyruvate (competitive); located in cytosol
   enzyme: 3-deoxy-7-phosphoheptulonate synthase [Escherichia coli], encoded by aroH (b1704); activated by Fe2+; inhibited by L-tryptophan; located in cytosol
   enzyme: DAHP synthase, gene not recorded (protein AroA); activated by Co2+, Cd2+; inhibited by prephenate (allosteric), 3-bromopyruvate, Cu2+, p-hydroxymercuribenzoate, chorismate (allosteric)
   enzyme: 3-deoxy-7-phosphoheptulonate synthase [Escherichia coli], encoded by aroF (b2601); inhibited by phosphate (noncompetitive), L-tyrosine (competitive), 3-deoxy-D-arabino-heptulosonate 7-phosphate; located in cytosol
   enzyme: 3-deoxy-7-phosphoheptulonate synthase [Bacillus subtilis], encoded by aroA
2. 3-deoxy-D-arabino-heptulosonate 7-phosphate => 3-dehydroquinate + phosphate (EC 4.2.3.4; 3-DEHYDROQUINATE-SYNTHASE-RXN)
   enzyme: 3-dehydroquinate synthase [Escherichia coli], encoded by aroB (b3389); cofactors: Zn2+, NAD+, Co2+; inhibited by α-(2,6-anhydro-3-deoxy-D-arabino-heptulopyranosid)onate 7-phosphonate (competitive), 2-O-methyl cyclic 3-deoxy-D-arabino-heptulosonate 7-phosphate, β-(2,6-anhydro-3-deoxy-D-arabino-heptulopyranosid)onate 7-phosphate (competitive), a oxygen substituted quinate, 3-deoxy-D-arabino-heptulosonate 7-phosphate (competitive), α-(2,6-anhydro-3-deoxy-D-arabino-heptulopyranosid)onate 7-phosphate (competitive), NAD+; located in cytosol
   enzyme: 3-dehydroquinate synthase [Saccharomyces cerevisiae], encoded by ARO1 (YDR127W); located in cytosol
   enzyme: 3-dehydroquinate synthase, gene not recorded; cofactors: Mn2+, NAD+; inhibited by NADH, Cd2+, Cu2+
   enzyme: 3-dehydroquinate synthase [Bacillus subtilis], encoded by aroB; located in cytosol
3. 3-dehydroquinate <=> H2O + 3-dehydroshikimate (EC 4.2.1.10; 3-DEHYDROQUINATE-DEHYDRATASE-RXN)
   enzyme: dehydroquinate dehydratase [Gluconobacter oxydans], encoded by GOX0437 (Q5FTS6)
   enzyme: 3-dehydroquinate dehydratase [Methanococcus maripaludis], encoded by aroD (MMP1394)
   enzyme: 3-dehydroquinate dehydratase [Saccharomyces cerevisiae], encoded by ARO1 (YDR127W); located in cytosol
   enzyme: dehydroquinate dehydratase [Acinetobacter sp. ADP1], encoded by quiB (ACIAD1713)
   enzyme: dehydroquinate dehydratase [Arabidopsis thaliana], encoded by AT3G06350 (At3g06350); located in chloroplast, chloroplast stroma
   enzyme: 3-dehydroquinate dehydratase [Amycolatopsis methanolica], encoded by aroQ (P46380)
   enzyme: 3-dehydroquinate dehydratase, gene not recorded (protein AroC)
   enzyme: 3-dehydroquinate dehydratase [Corynebacterium glutamicum], encoded by qsuC (cgR_0494)
   enzyme: 3-dehydroquinate dehydratase [Escherichia coli], encoded by aroD (b1693); inhibited by succinate (competitive), diethylpyrocarbonate, acetate (competitive), sodium tetrahydridoborate, chloride (competitive), 3-dehydroquinate; located in cytosol
   enzyme: 3-dehydroquinate dehydratase [Bacillus subtilis], encoded by aroC
4. H+ + 3-dehydroshikimate + NADPH => shikimate + NADP+ (EC 1.1.1.25; SHIKIMATE-5-DEHYDROGENASE-RXN)
   enzyme: shikimate dehydrogenase [Escherichia coli], encoded by aroE (b3281); inhibited by shikimate (mixed); located in cytosol
   enzyme: shikimate dehydrogenase [Arabidopsis thaliana], encoded by AT3G06350 (At3g06350); located in chloroplast, chloroplast stroma
   enzyme: shikimate dehydrogenase [Methanocaldococcus jannaschii], encoded by aroE (MJ1084); cofactors: Zn2+
   enzyme: shikimate dehydrogenase [Saccharomyces cerevisiae], encoded by ARO1 (YDR127W); located in cytosol
   enzyme: shikimate dehydrogenase [Bacillus subtilis], encoded by aroD
5. shikimate + ATP => H+ + shikimate 3-phosphate + ADP (EC 2.7.1.71; SHIKIMATE-KINASE-RXN)
   enzyme: shikimate kinase, gene not recorded; cofactors: Mg2+; inhibited by shikimate 3-phosphate, ADP, prephenate (allosteric), chorismate (allosteric), EDTA, p-hydroxymercuribenzoate
   enzyme: shikimate kinase [Arabidopsis thaliana], encoded by SK2 (At4g39540), SK1 (At2g21940); cofactors: Mg2+
   enzyme: shikimate kinase [Methanocaldococcus jannaschii], encoded by aroK (MJ1440)
   enzyme: shikimate kinase [Escherichia coli], encoded by aroL (b0388); cofactors: Mg2+; located in cytosol
   enzyme: shikimate kinase [Escherichia coli], encoded by aroK (b3390); located in cytosol
   enzyme: shikimate kinase [Saccharomyces cerevisiae], encoded by ARO1 (YDR127W); located in cytosol
   enzyme: shikimate kinase [Bacillus subtilis], encoded by aroI
6. shikimate 3-phosphate + phosphoenolpyruvate <=> 5-enolpyruvoyl-shikimate 3-phosphate + phosphate (EC 2.5.1.19; 2.5.1.19-RXN)
   enzyme: 5-enolpyruvoylshikimate-3-phosphate synthase, gene not recorded; activated by Na+, K+, Rb+, ammonium, Li+, Cs+; inhibited by glyphosate (competitive)
   enzyme: 3-phosphoshikimate 1-carboxyvinyltransferase [Saccharomyces cerevisiae], encoded by ARO1 (YDR127W); located in cytosol
   enzyme: 3-phosphoshikimate 1-carboxyvinyltransferase [Escherichia coli], encoded by aroA (b0908); activated by phosphoenolpyruvate; inhibited by pyridoxal 5'-phosphate, pyruvate, glyphosate (competitive), 5-enolpyruvoyl-shikimate 3-phosphate, 3-bromopyruvate; located in cytosol
   enzyme: 3-phosphoshikimate 1-carboxyvinyltransferase [Bacillus subtilis], encoded by aroE
7. 5-enolpyruvoyl-shikimate 3-phosphate => phosphate + chorismate (EC 4.2.3.5; CHORISMATE-SYNTHASE-RXN)
   enzyme: chorismate synthase, gene not recorded; cofactors: a reduced flavin
   enzyme: chorismate synthase [Escherichia coli], encoded by aroC (b2329); cofactors: FMNH2; inhibited by (6S)-6-fluoro-5-enolpyruvoylshikimate 3-phosphate (competitive), (6R)-6-fluoro-5-enolpyruvoylshikimate 3-phosphate (competitive); located in cytosol
   enzyme: chorismate synthase [Bacillus subtilis], encoded by aroF
8. chorismate <=> prephenate (EC 5.4.99.5; CHORISMATEMUT-RXN)
   enzyme: chorismate mutase [Arabidopsis thaliana], encoded by AtCM2 (At5g10870); located in cytosol
   enzyme: chorismate mutase [Salinispora tropica], encoded by Strop_3818 (A4XBF0)
   enzyme: chorismate mutase, gene not recorded (protein AroH); inhibited by prephenate
   enzyme: chorismate mutase [Escherichia coli], encoded by tyrA (b2600); inhibited by L-tyrosine, prephenate; located in cytosol
   enzyme: chorismate mutase [Arabidopsis thaliana], encoded by AtCM1 (At3g29200); activated by L-tryptophan (allosteric); inhibited by L-phenylalanine (allosteric), L-tyrosine (allosteric); located in chloroplast
   enzyme: chorismate mutase [Arabidopsis thaliana], encoded by CM3 (At1g69370); activated by L-tryptophan (allosteric); inhibited by L-tyrosine (allosteric), L-phenylalanine (allosteric); located in chloroplast
   enzyme: chorismate mutase [Escherichia coli], encoded by pheA (b2599); inhibited by (S)-2-hydroxyglutarate, prephenate (competitive), citrate (competitive), L-phenylalanine (allosteric), 2,4,6-trinitrobenzene sulfonate; located in cytosol
   enzyme: chorismate mutase [Bacillus subtilis], encoded by aroA
   enzyme: chorismate mutase [Bacillus subtilis], encoded by aroH; located in cytosol
9. prephenate + NAD+ => 3-(4-hydroxyphenyl)pyruvate + CO2 + NADH (EC 1.3.1.12; PREPHENATEDEHYDROG-RXN)
   enzyme: prephenate dehydrogenase [Actinoalloteichus caeruleus], encoded by novF (Q9L9G2)
   enzyme: prephenate dehydrogenase [Escherichia coli], encoded by tyrA (b2600); inhibited by L-tyrosine (competitive); located in cytosol
10. 3-(4-hydroxyphenyl)pyruvate + L-glutamate <=> L-tyrosine + 2-oxoglutarate (EC 2.6.1.1, 2.6.1.57, 2.6.1.5, 2.6.1.27; TYROSINE-AMINOTRANSFERASE-RXN)
   enzyme: tyrosine aminotransferase [Prunella vulgaris], encoded by tat (A0A0U1ZFM1); cofactors: pyridoxal 5'-phosphate; located in cytosol
   enzyme: L-tyrosine transaminase, gene not recorded; activated by pyridoxal 5'-phosphate
   enzyme: L-tyrosine:2-oxoglutarate aminotransferase [Saccharomyces cerevisiae], encoded by ARO8 (YGL202W); cofactors: pyridoxal 5'-phosphate
   enzyme: L-tyrosine:2-oxoglutarate aminotransferase [Tapinella panuoides], encoded by atrD (B7STY2)
   enzyme: tyrosine aminotransferase [Pseudomonas aeruginosa], encoded by phhC (PA0870)
   enzyme: L-tyrosine:2-oxoglutarate aminotransferase [Saccharomyces cerevisiae], encoded by ARO9 (YHR137W)
   enzyme: L-tyrosine:2-oxoglutarate aminotransferase [Arabidopsis thaliana], encoded by TAA1 (At1g70560); located in cytoplasm
   enzyme: tyrosine aminotransferase, gene not recorded (protein subunit TAT 2); inhibited by α-aminooxy-β-phenylpropionate, (R)-3-(3,4-dihydroxyphenyl)lactate, carboxymethoxylamine
   enzyme: tyrosine aminotransferase [Homo sapiens], encoded by TAT (P17735); cofactors: pyridoxal 5'-phosphate
   enzyme: tyrosine aminotransferase [Rattus norvegicus], encoded by Tat (P04694); cofactors: pyridoxal 5'-phosphate
   enzyme: tyrosine aminotransferase [Escherichia coli], encoded by aspC (b0928); located in cytosol
   enzyme: tyrosine aminotransferase [Escherichia coli], encoded by tyrB (b4054); cofactors: pyridoxal 5'-phosphate; inhibited by 3-methyl-2-oxobutanoate, L-leucine, L-tyrosine; located in cytosol
   enzyme: tyrosine aminotransferase, gene not recorded (protein subunits of TAT1); inhibited by (R)-3-(3,4-dihydroxyphenyl)lactate, α-aminooxy-β-phenylpropionate, carboxymethoxylamine
   enzyme: tyrosine aminotransferase [Bacillus subtilis], encoded by aroJ

Genes (37): aroG, aroH, aroF, aroA, aroB, ARO1, GOX0437, aroD, quiB, AT3G06350, aroQ, qsuC, aroC, aroE, SK2, aroK, aroL, SK1, aroI, AtCM2, Strop_3818, tyrA, AtCM1, CM3, pheA, novF, tat, ARO8, atrD, phhC, ARO9, TAA1, TAT, Tat, aspC, tyrB, aroJ
